MTHFS (5,10-methenyltetrahydrofolate synthetase (5-formyltetrahydrofolate cyclo-ligase))
Signalling relations curated in SPIKE. Organism: Homo sapiens.

- Interacts with: TSC22D4 (IP) [PMID 16189514, 16713569]